Particulate Matter (part 8 of 42)
Mus musculus, Comparative Toxicogenomics Database, MeSH D052638

- [Air Pollutants results in increased abundance of Particulate Matter] which results in decreased expression of CLEC4A3 mRNA (PMID 36008994)
- [[Air Pollutants results in increased abundance of Particulate Matter] which co-treated with Ovalbumin] results in increased expression of CLEC4D mRNA (PMID 32846909)
- [Air Pollutants results in increased abundance of Particulate Matter] which results in increased expression of CLEC4E mRNA (PMID 36008994)
- [Air Pollutants results in increased abundance of Particulate Matter] which results in increased expression of CLEC4F mRNA (PMID 29883952)
- [Vehicle Emissions results in increased abundance of Particulate Matter] which results in increased expression of CLEC4N mRNA (PMID 31568751)
- [Air Pollutants results in increased abundance of Particulate Matter] which results in increased expression of CLEC5A mRNA (PMID 32579111)
- [Particulate Matter results in increased abundance of Nitrates] which results in increased expression of CLIC1 mRNA (PMID 35964746)
- [CLIC4 gene mutant form affects the susceptibility to Particulate Matter] which results in decreased expression of CLIC4 mRNA (PMID 21222557, 21222557)
- [Particulate Matter results in increased abundance of Nitrates] which results in increased expression of CLIC4 mRNA (PMID 35964746)
- [Air Pollutants results in increased abundance of Particulate Matter] which results in increased expression of CLIC6 mRNA (PMID 32579111)
- [Air Pollutants results in increased abundance of Particulate Matter] which results in increased expression of CLIP2 mRNA (PMID 32579111)
- [Air Pollutants results in increased abundance of Particulate Matter] which results in increased expression of CLIP3 mRNA (PMID 32579111)
- [Air Pollutants results in increased abundance of Particulate Matter] which results in increased expression of CLN3 mRNA (PMID 32579111)
- [Air Pollutants results in increased abundance of Particulate Matter] which results in decreased expression of CLN5 mRNA (PMID 29883952)
- [Air Pollutants results in increased abundance of Particulate Matter] which results in increased expression of CLOCK mRNA (PMID 33241196)
- [Particulate Matter results in increased abundance of Nitrates] which results in increased expression of CLP1 mRNA (PMID 35964746)
- [Particulate Matter results in increased abundance of Nitrates] which results in increased expression of CLPTM1L mRNA (PMID 35964746)
- [Air Pollutants results in increased abundance of Particulate Matter] which results in decreased expression of CLSPN mRNA (PMID 36008994)
- [Air Pollutants results in increased abundance of Particulate Matter] which results in increased expression of CLSTN1 mRNA (PMID 32579111)
- [Air Pollutants results in increased abundance of Particulate Matter] which results in increased expression of CLSTN3 mRNA (PMID 32579111)
- [Particulate Matter results in increased abundance of Nitrates] which results in increased expression of CLTA mRNA (PMID 35964746)
- [CLU gene mutant form affects the susceptibility to Particulate Matter] which results in decreased expression of CLU mRNA (PMID 21222557, 21222557)
- [Particulate Matter results in increased abundance of Nitrates] which results in increased expression of CLU mRNA (PMID 35964746)
- [Air Pollutants results in increased abundance of Particulate Matter] which results in increased expression of CLUH mRNA (PMID 32579111)
- [Air Pollutants results in increased abundance of Particulate Matter] which results in increased expression of CLYBL mRNA (PMID 32579111)
- [Particulate Matter results in increased abundance of Nitrates] which results in increased expression of CMAH mRNA (PMID 35964746)
- [Air Pollutants results in increased abundance of Particulate Matter] which results in increased expression of CMPK1 mRNA (PMID 32579111)
- [Particulate Matter results in increased abundance of Nitrates] which results in increased expression of CMPK1 mRNA (PMID 35964746)
- [Air Pollutants results in increased abundance of Particulate Matter] which results in increased expression of CMPK2 mRNA (PMID 36008994)
- [Air Pollutants results in increased abundance of Particulate Matter] which results in decreased expression of CMTM3 mRNA (PMID 29883952)
- [Particulate Matter results in increased abundance of Nitrates] which results in increased expression of CMTM6 mRNA (PMID 35964746)
- [Particulate Matter results in increased abundance of Nitrates] which results in increased expression of CMTM7 mRNA (PMID 35964746)
- [Air Pollutants results in increased abundance of Particulate Matter] which results in decreased expression of CMTM8 mRNA (PMID 29883952)
- [Air Pollutants results in increased abundance of Particulate Matter] which results in increased expression of CNBP mRNA (PMID 32579111)
- [Air Pollutants results in increased abundance of Particulate Matter] which results in increased expression of CNIH1 mRNA (PMID 32579111)
- [Particulate Matter results in increased abundance of Nitrates] which results in increased expression of CNIH1 mRNA (PMID 35964746)
- [Particulate Matter results in increased abundance of Nitrates] which results in increased expression of CNN2 mRNA (PMID 35964746)
- [Air Pollutants results in increased abundance of Particulate Matter] which results in increased expression of CNN3 mRNA (PMID 32579111)
- [Particulate Matter results in increased abundance of Nitrates] which results in increased expression of CNN3 mRNA (PMID 35964746)
- [Air Pollutants results in increased abundance of Particulate Matter] which results in increased expression of CNNM3 mRNA (PMID 32579111)
- [Air Pollutants results in increased abundance of Particulate Matter] which results in increased expression of CNNM4 mRNA (PMID 32579111)
- [Particulate Matter results in increased abundance of Nitrates] which results in increased expression of CNOT10 mRNA (PMID 35964746)
- [Air Pollutants results in increased abundance of Particulate Matter] which results in increased expression of CNOT3 mRNA (PMID 32579111)
- [Particulate Matter results in increased abundance of Nitrates] which results in increased expression of CNOT6 mRNA (PMID 35964746)
- [Particulate Matter results in increased abundance of Nitrates] which results in increased expression of CNOT8 mRNA (PMID 35964746)
- [Particulate Matter results in increased abundance of Nitrates] which results in increased expression of CNP mRNA (PMID 35964746)
- [Particulate Matter results in increased abundance of Nitrates] which results in increased expression of CNPY2 mRNA (PMID 35964746)
- [Particulate Matter results in increased abundance of Nitrates] which results in increased expression of CNPY3 mRNA (PMID 35964746)
- [Particulate Matter results in increased abundance of Nitrates] which results in increased expression of CNR2 mRNA (PMID 35964746)
- [Particulate Matter results in increased abundance of Nitrates] which results in increased expression of CNST mRNA (PMID 35964746)
- [Air Pollutants results in increased abundance of Particulate Matter] which results in increased expression of CNTFR mRNA (PMID 32579111)
- [Air Pollutants results in increased abundance of Particulate Matter] which results in increased expression of CNTNAP1 mRNA (PMID 32579111)
- [Vehicle Emissions results in increased abundance of Particulate Matter] which results in increased expression of CNTNAP3 mRNA (PMID 34429070)
- [Particulate Matter results in increased abundance of Nitrates] which results in increased expression of CNTRL mRNA (PMID 35964746)
- [Particulate Matter results in increased abundance of Nitrates] which results in increased expression of COA3 mRNA (PMID 35964746)
- [Particulate Matter results in increased abundance of Nitrates] which results in increased expression of COA5 mRNA (PMID 35964746)
- [Air Pollutants results in increased abundance of Particulate Matter] which results in increased expression of COBLL1 mRNA (PMID 34356074)
- [Air Pollutants results in increased abundance of Particulate Matter] which results in increased expression of COCH mRNA (PMID 34356074)
- [Particulate Matter results in increased abundance of Nitrates] which results in increased expression of COG1 mRNA (PMID 35964746)
- [Particulate Matter results in increased abundance of Nitrates] which results in increased expression of COG3 mRNA (PMID 35964746)
- [Air Pollutants results in increased abundance of Particulate Matter] which results in decreased expression of COG8 mRNA (PMID 29883952)
- [Particulate Matter results in increased abundance of Nitrates] which results in increased expression of COG8 mRNA (PMID 35964746)
- [Air Pollutants results in increased abundance of Particulate Matter] which affects the expression of COL11A1 mRNA (PMID 32636363)
- [Air Pollutants results in increased abundance of Particulate Matter] which results in increased expression of COL11A1 mRNA (PMID 29621558)
- [Air Pollutants results in increased abundance of Particulate Matter] which results in decreased expression of COL12A1 mRNA (PMID 32780721)
- [Air Pollutants results in increased abundance of Particulate Matter] promotes the reaction [PRKAA2 protein affects the expression of COL1A1 mRNA] (PMID 29753072)
- [Air Pollutants results in increased abundance of Particulate Matter] which results in increased expression of COL1A1 mRNA (PMID 29753072)
- [Air Pollutants results in increased abundance of Particulate Matter] which results in increased expression of COL1A1 protein (PMID 39979029)
- [asarum oil results in increased abundance of Oils, Volatile] inhibits the reaction [[Ovalbumin co-treated with Particulate Matter] results in increased expression of COL1A1 mRNA] (PMID 35335934)
- Berberine inhibits the reaction [Particulate Matter results in increased expression of COL1A1 mRNA] (PMID 37839514)
- Dexamethasone inhibits the reaction [[Ovalbumin co-treated with Particulate Matter] results in increased expression of COL1A1 mRNA] (PMID 35335934)
- [Ovalbumin co-treated with Particulate Matter] results in increased expression of COL1A1 mRNA (PMID 35335934)
- PRKAA2 protein affects the reaction [[Air Pollutants results in increased abundance of Particulate Matter] which results in increased expression of COL1A1 mRNA] (PMID 29753072)
- [PRKAA2 protein affects the susceptibility to [Air Pollutants results in increased abundance of Particulate Matter]] which affects the expression of COL1A1 mRNA (PMID 29753072)
- [Air Pollutants results in increased abundance of Particulate Matter] which results in increased expression of COL27A1 mRNA (PMID 33241196)
- [Air Pollutants results in increased abundance of Particulate Matter] which results in increased expression of COL28A1 mRNA (PMID 29883952)
- [Air Pollutants results in increased abundance of Particulate Matter] which results in increased expression of COL3A1 protein (PMID 39979029)
- [asarum oil results in increased abundance of Oils, Volatile] inhibits the reaction [[Ovalbumin co-treated with Particulate Matter] results in increased expression of COL3A1 mRNA] (PMID 35335934)
- Berberine inhibits the reaction [Particulate Matter results in increased expression of COL3A1 mRNA] (PMID 37839514)
- Dexamethasone inhibits the reaction [[Ovalbumin co-treated with Particulate Matter] results in increased expression of COL3A1 mRNA] (PMID 35335934)
- [Ovalbumin co-treated with Particulate Matter] results in increased expression of COL3A1 mRNA (PMID 35335934)
- [Air Pollutants results in increased abundance of Particulate Matter] which results in increased expression of COL4A1 mRNA (PMID 29883952, 32579111)
- [Air Pollutants results in increased abundance of Particulate Matter] which results in increased expression of COL4A2 mRNA (PMID 32579111)
- [Air Pollutants results in increased abundance of Particulate Matter] which results in increased expression of COL5A1 mRNA (PMID 32579111)
- [Air Pollutants results in increased abundance of Particulate Matter] which results in increased expression of COL5A2 mRNA (PMID 34356074)
- [Air Pollutants results in increased abundance of Particulate Matter] which results in increased expression of COL6A1 mRNA (PMID 32579111)
- [Air Pollutants results in increased abundance of Particulate Matter] which results in increased expression of COL6A2 mRNA (PMID 32579111)
- [Air Pollutants results in increased abundance of Particulate Matter] which affects the expression of COL6A3 mRNA (PMID 32636363)
- [Air Pollutants results in increased abundance of Particulate Matter] which results in decreased expression of COL8A2 mRNA (PMID 29883952)
- [Particulate Matter results in increased abundance of Nitrates] which results in increased expression of COMMD10 mRNA (PMID 35964746)
- [Particulate Matter results in increased abundance of Nitrates] which results in increased expression of COMMD3 mRNA (PMID 35964746)
- [Particulate Matter results in increased abundance of Nitrates] which results in increased expression of COMMD4 mRNA (PMID 35964746)
- [Particulate Matter results in increased abundance of Nitrates] which results in increased expression of COMMD5 mRNA (PMID 35964746)
- [Air Pollutants results in increased abundance of Particulate Matter] which results in increased expression of COMMD6 mRNA (PMID 32579111)
- [Particulate Matter results in increased abundance of Nitrates] which results in increased expression of COMMD6 mRNA (PMID 35964746)
- [Particulate Matter results in increased abundance of Nitrates] which results in increased expression of COMMD7 mRNA (PMID 35964746)
- [Air Pollutants results in increased abundance of Particulate Matter] which results in increased expression of COMMD8 mRNA (PMID 32579111)
- [Particulate Matter results in increased abundance of Nitrates] which results in increased expression of COPB2 mRNA (PMID 35964746)
- [Particulate Matter results in increased abundance of Nitrates] which results in increased expression of COPE mRNA (PMID 35964746)
- [Particulate Matter results in increased abundance of Nitrates] which results in increased expression of COPG1 mRNA (PMID 35964746)
- [Particulate Matter results in increased abundance of Nitrates] which results in increased expression of COPG2 mRNA (PMID 35964746)
- [Air Pollutants results in increased abundance of Particulate Matter] which results in increased expression of COPS2 mRNA (PMID 32579111)
- [Air Pollutants results in increased abundance of Particulate Matter] which results in increased expression of COPS3 mRNA (PMID 32579111)
- [Air Pollutants results in increased abundance of Particulate Matter] which results in increased expression of COPS4 mRNA (PMID 32579111)
- [Air Pollutants results in increased abundance of Particulate Matter] which results in increased expression of COPS5 mRNA (PMID 32579111)
- [Particulate Matter results in increased abundance of Nitrates] which results in increased expression of COPS6 mRNA (PMID 35964746)
- [Particulate Matter results in increased abundance of Nitrates] which results in increased expression of COPS8 mRNA (PMID 35964746)
- [Particulate Matter results in increased abundance of Nitrates] which results in increased expression of COQ9 mRNA (PMID 35964746)
- [Air Pollutants results in increased abundance of Particulate Matter] which results in decreased expression of CORO1A mRNA (PMID 29883952)
- [Particulate Matter results in increased abundance of Nitrates] which results in increased expression of CORO1A mRNA (PMID 35964746)
- [Vehicle Emissions results in increased abundance of Particulate Matter] which results in decreased expression of CORO1A mRNA (PMID 31568751)
- [Particulate Matter results in increased abundance of Nitrates] which results in increased expression of CORO1B mRNA (PMID 35964746)
- [Air Pollutants results in increased abundance of Particulate Matter] which results in increased expression of CORO2A mRNA (PMID 32579111)
- [Air Pollutants results in increased abundance of Particulate Matter] which results in increased expression of CORO2B mRNA (PMID 32579111)
- [Air Pollutants results in increased abundance of Particulate Matter] which results in increased expression of CORO7 mRNA (PMID 32579111)
- [Particulate Matter results in increased abundance of Nitrates] which results in increased expression of COX14 mRNA (PMID 35964746)
- [Air Pollutants results in increased abundance of Particulate Matter] which results in increased expression of COX2 mRNA (PMID 34416640)
- [Air Pollutants results in increased abundance of Particulate Matter] which results in increased expression of COX3 mRNA (PMID 34416640)
- [Particulate Matter results in increased abundance of Nitrates] which results in increased expression of COX3 mRNA (PMID 35964746)
- [Particulate Matter results in increased abundance of Nitrates] which results in increased expression of COX5A mRNA (PMID 35964746)
- [Air Pollutants results in increased abundance of Particulate Matter] which results in increased expression of COX6A2 mRNA (PMID 32780721)
- [Particulate Matter results in increased abundance of Nitrates] which results in increased expression of COX6B1 mRNA (PMID 35964746)
- [Vehicle Emissions results in increased abundance of Particulate Matter] which results in decreased expression of COX6C mRNA (PMID 31568751)
- [Air Pollutants results in increased abundance of Particulate Matter] which results in increased expression of COX7C-PS1 mRNA (PMID 32579111)
- [Air Pollutants results in increased abundance of Particulate Matter] which results in increased expression of CPEB1 mRNA (PMID 30682754)
- [Air Pollutants results in increased abundance of Particulate Matter] which results in increased expression of CPLX2 mRNA (PMID 32579111)
- [Air Pollutants results in increased abundance of Particulate Matter] which results in increased expression of CPM mRNA (PMID 29883952)
- [Air Pollutants results in increased abundance of Particulate Matter] which results in increased expression of CPNE5 mRNA (PMID 32579111)
- [CPNE5 gene mutant form affects the susceptibility to Particulate Matter] which results in increased expression of CPNE5 mRNA (PMID 21222557, 21222557)
- [Air Pollutants results in increased abundance of Particulate Matter] which results in increased expression of CPNE6 mRNA (PMID 32579111)
- [Particulate Matter results in increased abundance of Nitrates] which results in increased expression of CPSF1 mRNA (PMID 35964746)
- [Particulate Matter results in increased abundance of Nitrates] which results in increased expression of CPSF2 mRNA (PMID 35964746)
- [Particulate Matter results in increased abundance of Nitrates] which results in increased expression of CPSF3 mRNA (PMID 35964746)
- [Particulate Matter results in increased abundance of Nitrates] which results in increased expression of CPSF4 mRNA (PMID 35964746)
- [Air Pollutants results in increased abundance of Particulate Matter] which results in decreased expression of CPSF4L mRNA (PMID 32579111)
- [Particulate Matter results in increased abundance of Nitrates] which results in increased expression of CPSF7 mRNA (PMID 35964746)
- [Air Pollutants results in increased abundance of Particulate Matter] which results in decreased expression of CPT1A mRNA (PMID 33241196)
- [Particulate Matter results in increased abundance of Nitrates] which results in increased expression of CPT1A mRNA (PMID 35964746)
- [Vehicle Emissions results in increased abundance of Particulate Matter] which results in decreased expression of CPT1A mRNA (PMID 30975218)
- [Vehicle Emissions results in increased abundance of Particulate Matter] which results in decreased expression of CPT1B mRNA (PMID 30975218)
- [Air Pollutants results in increased abundance of Particulate Matter] which results in increased expression of CPT1C mRNA (PMID 32579111)
- [Air Pollutants results in increased abundance of Particulate Matter] which results in decreased expression of CPXM1 mRNA (PMID 34356074)
- [Air Pollutants results in increased abundance of Particulate Matter] which results in decreased expression of CPXM2 mRNA (PMID 29883952)
- [Particulate Matter results in increased abundance of Nitrates] which results in increased expression of CR2 mRNA (PMID 35964746)
- [Air Pollutants results in increased abundance of Particulate Matter] which results in increased expression of CRACDL mRNA (PMID 32579111)
- [Air Pollutants results in increased abundance of Particulate Matter] which results in decreased expression of CRACR2B mRNA (PMID 29883952)
- [Air Pollutants results in increased abundance of Particulate Matter] which results in increased expression of CRB2 mRNA (PMID 29883952)
- [Particulate Matter results in increased abundance of Nitrates] which results in increased expression of CRCP mRNA (PMID 35964746)
- [Air Pollutants results in increased abundance of Particulate Matter] which results in decreased expression of CREB1 protein modified form (PMID 35608139)
- [Particulate Matter co-treated with lipoteichoic acid] results in increased expression of CREB1 mRNA (PMID 19653804)
- Tetradecanoylphorbol Acetate inhibits the reaction [[Air Pollutants results in increased abundance of Particulate Matter] which results in decreased expression of CREB1 protein modified form] (PMID 35608139)
- [Particulate Matter results in increased abundance of Nitrates] which results in increased expression of CREB3 mRNA (PMID 35964746)
- [Air Pollutants results in increased abundance of Particulate Matter] which results in increased expression of CREBBP mRNA (PMID 32579111)
- [Particulate Matter results in increased abundance of Nitrates] which results in increased expression of CRELD2 mRNA (PMID 35964746)
- [Air Pollutants results in increased abundance of Particulate Matter] which results in increased expression of CRH mRNA (PMID 32579111)
- [Air Pollutants results in increased abundance of Particulate Matter] which results in decreased expression of CRIP1 mRNA (PMID 36008994)
- [Particulate Matter results in increased abundance of Nitrates] which results in increased expression of CRIP1 mRNA (PMID 35964746)
- [Vehicle Emissions results in increased abundance of Particulate Matter] which results in decreased expression of CRIP1 mRNA (PMID 31568751)
- [Particulate Matter results in increased abundance of Nitrates] which results in increased expression of CRISP3 mRNA (PMID 35964746)
- [Particulate Matter results in increased abundance of Nitrates] which results in increased expression of CRKL mRNA (PMID 35964746)
- [Particulate Matter results in increased abundance of Nitrates] which results in increased expression of CRLF2 mRNA (PMID 35964746)
- [Air Pollutants results in increased abundance of Particulate Matter] which results in increased expression of CRLS1 mRNA (PMID 32579111)
- [Air Pollutants results in increased abundance of Particulate Matter] which results in increased expression of CRMP1 mRNA (PMID 32579111)
- [Air Pollutants results in increased abundance of Particulate Matter] which results in increased expression of CROCC mRNA (PMID 32579111)
- [Air Pollutants results in increased abundance of Particulate Matter] which results in increased expression of CRTC1 mRNA (PMID 32579111)
- [Particulate Matter results in increased abundance of Nitrates] which results in increased expression of CRTC2 mRNA (PMID 35964746)
- [Air Pollutants results in increased abundance of Particulate Matter] which results in decreased expression of CRY1 mRNA (PMID 32780721)
- [Air Pollutants results in increased abundance of Particulate Matter] which results in increased expression of CRY1 mRNA (PMID 33241196)
- [Air Pollutants results in increased abundance of Particulate Matter] which affects the expression of CRY2 mRNA (PMID 33241196)
- [Air Pollutants results in increased abundance of Particulate Matter] which results in increased expression of CRY2 mRNA (PMID 32579111)
- [Air Pollutants results in increased abundance of Particulate Matter] which results in increased expression of CRYAB mRNA (PMID 34356074)
- [Air Pollutants results in increased abundance of Particulate Matter] which results in increased expression of CRYGF mRNA (PMID 29883952)
- [Particulate Matter results in increased abundance of Nitrates] which results in increased expression of CRYL1 mRNA (PMID 35964746)
- [Air Pollutants results in increased abundance of Particulate Matter] which results in increased expression of CRYZ mRNA (PMID 32579111)
- [Air Pollutants results in increased abundance of Particulate Matter] which results in increased expression of CSDC2 mRNA (PMID 29883952)
- [Air Pollutants results in increased abundance of Particulate Matter] which results in increased expression of CSF1 mRNA (PMID 34356074, 36008994)
- [Air Pollutants results in increased abundance of Particulate Matter] which results in increased expression of CSF2 mRNA (PMID 29883952, 36008994)
- CSF2 protein results in increased susceptibility to Particulate Matter (PMID 10550748)
- Particulate Matter promotes the reaction [Ovalbumin results in increased expression of CSF2 protein] (PMID 30969813)
- [Air Pollutants results in increased abundance of Particulate Matter] which results in increased expression of CSF3 mRNA (PMID 36008994)
- [[Air Pollutants results in increased abundance of Particulate Matter] which results in increased susceptibility to Lipopolysaccharides] which results in increased secretion of CSF3 protein (PMID 37062408)
- [[Air Pollutants results in increased abundance of Particulate Matter] which co-treated with Ovalbumin] results in increased expression of CSF3R mRNA (PMID 32846909)
- [Particulate Matter results in increased abundance of Nitrates] which results in increased expression of CSK mRNA (PMID 35964746)
- [Soot results in increased abundance of Particulate Matter] which results in increased expression of CSMD2 mRNA (PMID 37981204)
- [Air Pollutants results in increased abundance of Particulate Matter] which results in increased expression of CSNK1D mRNA (PMID 29883952, 32579111)
- [Particulate Matter results in increased abundance of Nitrates] which results in increased expression of CSNK1G2 mRNA (PMID 35964746)
- [Air Pollutants results in increased abundance of Particulate Matter] which results in increased expression of CSPG4 mRNA (PMID 32579111)
- [Air Pollutants results in increased abundance of Particulate Matter] which results in increased expression of CSPRS mRNA (PMID 36008994)
- [Air Pollutants results in increased abundance of Particulate Matter] which results in increased expression of CSRNP1 mRNA (PMID 36008994)
- [Air Pollutants results in increased abundance of Particulate Matter] which results in increased expression of CSRNP2 mRNA (PMID 32579111)
- [Particulate Matter results in increased abundance of Nitrates] which results in increased expression of CSRP1 mRNA (PMID 35964746)
- [Particulate Matter results in increased abundance of Nitrates] which results in increased expression of CST3 mRNA (PMID 35964746)
- [[Air Pollutants results in increased abundance of Particulate Matter] which co-treated with Ovalbumin] results in increased expression of CSTA3 mRNA (PMID 32846909)
- [Vehicle Emissions results in increased abundance of Particulate Matter] which results in increased expression of CSTB mRNA (PMID 31568751)
- [[Air Pollutants results in increased abundance of Particulate Matter] which co-treated with Ovalbumin] results in increased expression of CSTDC5 mRNA (PMID 32846909)
- [Air Pollutants results in increased abundance of Particulate Matter] which results in increased expression of CSTDC5 mRNA (PMID 32846909)
- [[Air Pollutants results in increased abundance of Particulate Matter] which co-treated with Ovalbumin] results in increased expression of CSTDC6 mRNA (PMID 32846909)
- [Particulate Matter results in increased abundance of Nitrates] which results in increased expression of CSTF2T mRNA (PMID 35964746)
- [Particulate Matter results in increased abundance of Nitrates] which results in increased expression of CTBP1 mRNA (PMID 35964746)
- [Particulate Matter results in increased abundance of Nitrates] which results in increased expression of CTCF mRNA (PMID 35964746)
- [Particulate Matter results in increased abundance of Nitrates] which results in increased expression of CTDSP1 mRNA (PMID 35964746)
- [Air Pollutants results in increased abundance of Particulate Matter] which results in increased expression of CTH mRNA (PMID 36008994)
- [Air Pollutants results in increased abundance of Particulate Matter] which results in decreased expression of CTHRC1 mRNA (PMID 29883952)
- [Particulate Matter results in increased abundance of Nitrates] which results in increased expression of CTLA2A mRNA (PMID 35964746)
- [Particulate Matter results in increased abundance of Nitrates] which results in increased expression of CTLA2B mRNA (PMID 35964746)
- [Particulate Matter results in increased abundance of Nitrates] which results in increased expression of CTNNA1 mRNA (PMID 35964746)
- [Particulate Matter results in increased abundance of Nitrates] which results in increased expression of CTNNB1 mRNA (PMID 35964746)
- [Particulate Matter results in increased abundance of Nitrates] which results in increased expression of CTR9 mRNA (PMID 35964746)
- [Vehicle Emissions results in increased abundance of Particulate Matter] which results in decreased expression of CTSB mRNA (PMID 36246901)
- [Air Pollutants results in increased abundance of Particulate Matter] which results in increased expression of CTSC mRNA (PMID 29883952, 32579111)
- [Particulate Matter results in increased abundance of Nitrates] which results in increased expression of CTSC mRNA (PMID 35964746)
- [Vehicle Emissions results in increased abundance of Particulate Matter] which results in decreased expression of CTSC mRNA (PMID 31568751)
